EGFLAM (Homo sapiens): relations recorded in Comparative Toxicogenomics Database
This database curates links between chemicals and genes. Its gene-to-gene pairs are inferred by rule, often only because both genes are linked to the same chemical, so the cited papers may not show a direct effect.

EGFLAM has its expression controlled by INS [PMID 28628672]; NOG [PMID 27188386].
EGFLAM is affected by 3-isobutyl-1-methyl-7H-xanthine [PMID 28628672]; Arsenic [PMID 25304211]; aflatoxin B1 [PMID 30157460]; all-trans-retinoic acid [PMID 23724009]; arsenite(3-) [PMID 23974009]; benzo[a]pyrene [PMID 27901495, 30157460]; bisphenol A [PMID 28628672, 31601247]; bisphenol F [PMID 28628672]; cyclosporin A [PMID 27989131]; cytarabine [PMID 21198554]; dexamethasone [PMID 25047013, 28628672]; dorsomorphin [PMID 27188386]; doxorubicin [PMID 29803840]; entinostat [PMID 27188386]; ethylparaben [PMID 37690743]; indometacin [PMID 28628672]; lead(0) [PMID 28903495]; paracetamol [PMID 26690555]; pesticide [PMID 29459480]; rotenone [PMID 29955902]; tebuconazole [PMID 30458266]; trichostatin A [PMID 24935251]; valproic acid [PMID 23179753, 24896083, 25979313, 26272509, 27188386]; vorinostat [PMID 26272509, 27188386].